Organism: Pyrobaculum neutrophilum (strain DSM 2338 / JCM 9278 / NBRC 100436 / V24Sta) (Thermoproteus neutrophilus)

Sub-pathway: riboflavin from 2-hydroxy-3-oxobutyl phosphate and 5-amino-6-(D-ribitylamino)uracil
Step 1 of 2: 6,7-dimethyl-8-ribityllumazine synthase, gene ribH (Tneu_1540), UniProt B1Y9N5, EC 2.5.1.78
  (2S)-2-hydroxy-3-oxobutyl phosphate + 5-amino-6-(D-ribitylamino)uracil = 6,7-dimethyl-8-(1-D-ribityl)lumazine + phosphate + 2 H2O + H(+) [RHEA:26152]
  Function: Catalyzes the formation of 6,7-dimethyl-8-ribityllumazine by condensation of 5-amino-6-(D-ribitylamino)uracil with 3,4-dihydroxy-2-butanone 4-phosphate. This is the penultimate step in the biosynthesis of riboflavin.
  Evidence for the pathway: by sequence model

Pathway: riboflavin biosynthesis (cofactor biosynthesis) in Pyrobaculum neutrophilum (strain DSM 2338 / JCM 9278 / NBRC 100436 / V24Sta) (Thermoproteus neutrophilus).
